24-dehydrolophenol (cpd23614) in ModelSEED biochemistry

formula C28H46O, charge 0, mass 398.0; SMILES CC(C)=CCC[C@@H](C)[C@H]1CC[C@H]2C3=CC[C@H]4[C@H](C)[C@@H](O)CC[C@]4(C)[C@H]3CC[C@]12C; InChIKey MUPKQZRBZSOULX-SPONXPENSA-N

Synonyms: 4alpha-methyl-5alpha-cholesta-7,24-dien-3beta-ol; 5alpha-cholesta-7,24-dien-3beta-ol, 4alpha-methyl-; cholesta-7,24-dien-3-ol, 4-methyl-, (3beta,4alpha,5alpha)

MetaCyc CPD-12860

Formed in:
- 4-methylzymosterol <=> 24-dehydrolophenol (rxn22211, EC 5.3.3.5)
Consumed in:
- H+ + 24-dehydrolophenol + Demethylated-methyl-acceptors <=> 5alpha-Cholesta-7,24-dien-3beta-ol + Methylated-methyl-acceptors (rxn22212, EC 2.1.1.-)
- NADH + O2 + H+ + 24-dehydrolophenol + FERRICYTOCHROME-B5 <=> H2O + NAD + 4alpha-hydroxymethyl-5alpha-cholesta-7,24-dien-3beta-ol + FERROCYTOCHROME-B5 (rxn22269, EC 1.14.13.-)
- O2 + 2 H+ + 24-dehydrolophenol + 2 FERROCYTOCHROME-B5 <=> H2O + 4alpha-hydroxymethyl-5alpha-cholesta-7,24-dien-3beta-ol + 2 FERRICYTOCHROME-B5 (rxn40727)
- 3 O2 + 5 H+ + 24-dehydrolophenol + 6 FERROCYTOCHROME-B5 <=> 4 H2O + 4alpha-carboxy-5alpha-cholesta-7,24-dien-3beta-ol + 6 FERRICYTOCHROME-B5 (rxn45734)